CXCL13/CXCR5: a new target for pain treatment
CXCL13/CXCR5: a new target for pain treatment. Shujun Sun, et al. Int J Surg. 2025 Sep;111(9). PMC12430738, F2

Schematic representation of the CXCL13/CXCR5 pathway in mediating of pain

Possible Homo sapiens genes, matched automatically to the figure's text: CXCL13, BAX, CXCR5, TNF, PVT1, TG
